Organism: Homo sapiens

Complexes listed under this subunit:
RAVE complex, [this subunit] variant: ROGDI, [this subunit], WDR7 [ComplexPortal; PMID 14755292, 34249946, 35271311]

Subunit: DMXL1